Curated chemical-gene interactions, Comparative Toxicogenomics Database (part 10 of 10)
Organism: Rattus norvegicus

- the compound inhibits the reaction [Carbon Tetrachloride results in decreased expression of TPP1 mRNA] (PMID 31150632)
- the compound inhibits the reaction [Carbon Tetrachloride results in increased expression of TPP2 mRNA] (PMID 31150632)
- the compound inhibits the reaction [Carbon Tetrachloride results in decreased expression of TPPP mRNA] (PMID 31150632)
- the compound inhibits the reaction [Carbon Tetrachloride results in decreased expression of TPST1 mRNA] (PMID 31150632)
- the compound inhibits the reaction [Carbon Tetrachloride results in increased expression of TRAK2 mRNA] (PMID 31150632)
- the compound inhibits the reaction [Carbon Tetrachloride results in decreased expression of TRAPPC1 mRNA] (PMID 31150632)
- the compound inhibits the reaction [Carbon Tetrachloride results in decreased expression of TRAPPC6A mRNA] (PMID 31150632)
- the compound inhibits the reaction [Carbon Tetrachloride results in decreased expression of TRHDE mRNA] (PMID 31150632)
- the compound inhibits the reaction [Carbon Tetrachloride results in increased expression of TRIB3 mRNA] (PMID 31150632)
- the compound inhibits the reaction [Carbon Tetrachloride results in decreased expression of TRIM14 mRNA] (PMID 31150632)
- the compound inhibits the reaction [Carbon Tetrachloride results in decreased expression of TRIM21 mRNA] (PMID 31150632)
- the compound inhibits the reaction [Carbon Tetrachloride results in increased expression of TRIM27 mRNA] (PMID 31150632)
- the compound inhibits the reaction [Carbon Tetrachloride results in decreased expression of TRIM34 mRNA] (PMID 31150632)
- the compound inhibits the reaction [Carbon Tetrachloride results in increased expression of TRIM35 mRNA] (PMID 31150632)
- the compound inhibits the reaction [Carbon Tetrachloride results in decreased expression of TRIM5 mRNA] (PMID 31150632)
- the compound inhibits the reaction [Carbon Tetrachloride results in increased expression of TRIM7 mRNA] (PMID 31150632)
- the compound inhibits the reaction [Carbon Tetrachloride results in decreased expression of TRIM8 mRNA] (PMID 31150632)
- the compound inhibits the reaction [Carbon Tetrachloride results in increased expression of TRMT10A mRNA] (PMID 31150632)
- the compound inhibits the reaction [Carbon Tetrachloride results in increased expression of TRMT6 mRNA] (PMID 31150632)
- the compound inhibits the reaction [Carbon Tetrachloride results in increased expression of TRPM4 mRNA] (PMID 31150632)
- the compound inhibits the reaction [Carbon Tetrachloride results in decreased expression of TRPM6 mRNA] (PMID 31150632)
- the compound inhibits the reaction [Carbon Tetrachloride results in decreased expression of TRPM7 mRNA] (PMID 31150632)
- the compound inhibits the reaction [Carbon Tetrachloride results in decreased expression of TSC22D1 mRNA] (PMID 31150632)
- the compound inhibits the reaction [Carbon Tetrachloride results in decreased expression of TSC22D3 mRNA] (PMID 31150632)
- the compound inhibits the reaction [Carbon Tetrachloride results in increased expression of TSEN15 mRNA] (PMID 31150632)
- the compound inhibits the reaction [Carbon Tetrachloride results in decreased expression of TSPAN12 mRNA] (PMID 31150632)
- the compound inhibits the reaction [Carbon Tetrachloride results in decreased expression of TSPAN15 mRNA] (PMID 31150632)
- the compound inhibits the reaction [Carbon Tetrachloride results in decreased expression of TSPAN33 mRNA] (PMID 31150632)
- the compound inhibits the reaction [Carbon Tetrachloride results in decreased expression of TSPAN6 mRNA] (PMID 31150632)
- the compound inhibits the reaction [Carbon Tetrachloride results in decreased expression of TSPAN7 mRNA] (PMID 31150632)
- the compound inhibits the reaction [Carbon Tetrachloride results in increased expression of TSR1 mRNA] (PMID 31150632)
- the compound inhibits the reaction [Carbon Tetrachloride results in decreased expression of TST mRNA] (PMID 31150632)
- the compound inhibits the reaction [Carbon Tetrachloride results in increased expression of TTC1 mRNA] (PMID 31150632)
- the compound inhibits the reaction [Carbon Tetrachloride results in increased expression of TTC27 mRNA] (PMID 31150632)
- the compound inhibits the reaction [Carbon Tetrachloride results in decreased expression of TTC36 mRNA] (PMID 31150632)
- the compound inhibits the reaction [Carbon Tetrachloride results in decreased expression of TTC38 mRNA] (PMID 31150632)
- the compound inhibits the reaction [Carbon Tetrachloride results in increased expression of TTC9 mRNA] (PMID 31150632)
- the compound inhibits the reaction [Carbon Tetrachloride results in decreased expression of TTPA mRNA] (PMID 31150632)
- the compound inhibits the reaction [Carbon Tetrachloride results in increased expression of TTPAL mRNA] (PMID 31150632)
- the compound inhibits the reaction [Carbon Tetrachloride results in decreased expression of TTR mRNA] (PMID 31150632)
- the compound inhibits the reaction [Carbon Tetrachloride results in decreased expression of TTYH2 mRNA] (PMID 31150632)
- the compound inhibits the reaction [Carbon Tetrachloride results in decreased expression of TTYH3 mRNA] (PMID 31150632)
- the compound inhibits the reaction [Carbon Tetrachloride results in increased expression of TUBA1A mRNA] (PMID 31150632)
- the compound inhibits the reaction [Carbon Tetrachloride results in increased expression of TUBA1C mRNA] (PMID 31150632)
- the compound inhibits the reaction [Carbon Tetrachloride results in increased expression of TUBA4A mRNA] (PMID 31150632)
- the compound inhibits the reaction [Carbon Tetrachloride results in increased expression of TUBB2A mRNA] (PMID 31150632)
- the compound inhibits the reaction [Carbon Tetrachloride results in increased expression of TUBB3 mRNA] (PMID 31150632)
- the compound inhibits the reaction [Carbon Tetrachloride results in increased expression of TUBB4B mRNA] (PMID 31150632)
- the compound inhibits the reaction [Carbon Tetrachloride results in increased expression of TUBB6 mRNA] (PMID 31150632)
- the compound inhibits the reaction [Carbon Tetrachloride results in increased expression of TUT1 mRNA] (PMID 31150632)
- the compound inhibits the reaction [Carbon Tetrachloride results in increased expression of TWF1 mRNA] (PMID 31150632)
- the compound inhibits the reaction [Carbon Tetrachloride results in decreased expression of TXNDC16 mRNA] (PMID 31150632)
- the compound inhibits the reaction [Carbon Tetrachloride results in increased expression of TXNDC5 mRNA] (PMID 31150632)
- the compound inhibits the reaction [Carbon Tetrachloride results in increased expression of TXNL4B mRNA] (PMID 31150632)
- the compound inhibits the reaction [Carbon Tetrachloride results in decreased expression of TXNRD2 mRNA] (PMID 31150632)
- the compound inhibits the reaction [Carbon Tetrachloride results in decreased expression of TXNRD3 mRNA] (PMID 31150632)
- the compound inhibits the reaction [Carbon Tetrachloride results in decreased expression of TYK2 mRNA] (PMID 31150632)
- the compound inhibits the reaction [Carbon Tetrachloride results in increased expression of U2AF1 mRNA] (PMID 31150632)
- the compound inhibits the reaction [Carbon Tetrachloride results in decreased expression of UAP1L1 mRNA] (PMID 31150632)
- the compound inhibits the reaction [Carbon Tetrachloride results in increased expression of UAP1L2 mRNA] (PMID 31150632)
- the compound inhibits the reaction [Carbon Tetrachloride results in increased expression of UBA2-PS1 mRNA] (PMID 31150632)
- the compound inhibits the reaction [Carbon Tetrachloride results in increased expression of UBA5 mRNA] (PMID 31150632)
- the compound inhibits the reaction [Carbon Tetrachloride results in increased expression of UBALD2 mRNA] (PMID 31150632)
- the compound inhibits the reaction [Carbon Tetrachloride results in increased expression of UBAP1 mRNA] (PMID 31150632)
- the compound inhibits the reaction [Carbon Tetrachloride results in increased expression of UBAP2 mRNA] (PMID 31150632)
- the compound inhibits the reaction [Carbon Tetrachloride results in decreased expression of UBD mRNA] (PMID 31150632)
- the compound inhibits the reaction [Carbon Tetrachloride results in increased expression of UBE2B mRNA] (PMID 31150632)
- the compound inhibits the reaction [Carbon Tetrachloride results in increased expression of UBE2G2 mRNA] (PMID 31150632)
- the compound inhibits the reaction [Carbon Tetrachloride results in increased expression of UBE2J1 mRNA] (PMID 31150632)
- the compound inhibits the reaction [Carbon Tetrachloride results in decreased expression of UBE2L6 mRNA] (PMID 31150632)
- the compound inhibits the reaction [Carbon Tetrachloride results in increased expression of UBE2O mRNA] (PMID 31150632)
- the compound inhibits the reaction [Carbon Tetrachloride results in increased expression of UBE3C mRNA] (PMID 31150632)
- the compound inhibits the reaction [Carbon Tetrachloride results in increased expression of UBTD2 mRNA] (PMID 31150632)
- the compound inhibits the reaction [Carbon Tetrachloride results in increased expression of UBXN4 mRNA] (PMID 31150632)
- the compound inhibits the reaction [Carbon Tetrachloride results in increased expression of UBXN8 mRNA] (PMID 31150632)
- the compound inhibits the reaction [Carbon Tetrachloride results in increased expression of UCHL3-PS1 mRNA] (PMID 31150632)
- the compound inhibits the reaction [Carbon Tetrachloride results in increased expression of UCK2 mRNA] (PMID 31150632)
- the compound inhibits the reaction [Carbon Tetrachloride results in increased expression of UFD1 mRNA] (PMID 31150632)
- the compound inhibits the reaction [Carbon Tetrachloride results in increased expression of UGDH mRNA] (PMID 31150632)
- the compound inhibits the reaction [Carbon Tetrachloride results in decreased expression of UGT1A5 mRNA] (PMID 31150632)
- the compound inhibits the reaction [Carbon Tetrachloride results in decreased expression of UGT2A3 mRNA] (PMID 31150632)
- the compound inhibits the reaction [Carbon Tetrachloride results in decreased expression of UGT2B10 mRNA] (PMID 31150632)
- the compound inhibits the reaction [Carbon Tetrachloride results in decreased expression of UGT2B17 mRNA] (PMID 31150632)
- the compound inhibits the reaction [Carbon Tetrachloride results in decreased expression of UGT2B34L1 mRNA] (PMID 31150632)
- the compound inhibits the reaction [Carbon Tetrachloride results in decreased expression of UGT2B37 mRNA] (PMID 31150632)
- the compound inhibits the reaction [Carbon Tetrachloride results in decreased expression of ULK2 mRNA] (PMID 31150632)
- the compound inhibits the reaction [Carbon Tetrachloride results in increased expression of UMPS mRNA] (PMID 31150632)
- the compound inhibits the reaction [Carbon Tetrachloride results in increased expression of UNC5B mRNA] (PMID 31150632)
- the compound inhibits the reaction [Carbon Tetrachloride results in decreased expression of UNC5CL mRNA] (PMID 31150632)
- the compound inhibits the reaction [Carbon Tetrachloride results in decreased expression of UNC5D mRNA] (PMID 31150632)
- the compound inhibits the reaction [Carbon Tetrachloride results in decreased expression of UOX mRNA] (PMID 31150632)
- the compound inhibits the reaction [Carbon Tetrachloride results in decreased expression of UPP2 mRNA] (PMID 31150632)
- the compound inhibits the reaction [Carbon Tetrachloride results in increased expression of UPRT mRNA] (PMID 31150632)
- the compound inhibits the reaction [Carbon Tetrachloride results in decreased expression of UQCRH mRNA] (PMID 31150632)
- the compound inhibits the reaction [Carbon Tetrachloride results in decreased expression of URAD mRNA] (PMID 31150632)
- the compound inhibits the reaction [Carbon Tetrachloride results in decreased expression of URAH mRNA] (PMID 31150632)
- the compound inhibits the reaction [Carbon Tetrachloride results in increased expression of URB1 mRNA] (PMID 31150632)
- the compound inhibits the reaction [Carbon Tetrachloride results in increased expression of URB2 mRNA] (PMID 31150632)
- the compound inhibits the reaction [Carbon Tetrachloride results in decreased expression of UROC1 mRNA] (PMID 31150632)
- the compound inhibits the reaction [Carbon Tetrachloride results in decreased expression of UROD mRNA] (PMID 31150632)
- the compound inhibits the reaction [Carbon Tetrachloride results in decreased expression of UROS mRNA] (PMID 31150632)
- the compound inhibits the reaction [Carbon Tetrachloride results in decreased expression of USH2A mRNA] (PMID 31150632)
- the compound inhibits the reaction [Carbon Tetrachloride results in increased expression of USP10 mRNA] (PMID 31150632)
- the compound inhibits the reaction [Carbon Tetrachloride results in increased expression of USP13 mRNA] (PMID 31150632)
- the compound inhibits the reaction [Carbon Tetrachloride results in increased expression of USP14 mRNA] (PMID 31150632)
- the compound inhibits the reaction [Carbon Tetrachloride results in increased expression of USP16 mRNA] (PMID 31150632)
- the compound inhibits the reaction [Carbon Tetrachloride results in decreased expression of USP2 mRNA] (PMID 31150632)
- the compound inhibits the reaction [Carbon Tetrachloride results in increased expression of USP31 mRNA] (PMID 31150632)
- the compound inhibits the reaction [Carbon Tetrachloride results in increased expression of USP33 mRNA] (PMID 31150632)
- the compound inhibits the reaction [Carbon Tetrachloride results in decreased expression of USP40 mRNA] (PMID 31150632)
- the compound inhibits the reaction [Carbon Tetrachloride results in decreased expression of USP49 mRNA] (PMID 31150632)
- the compound inhibits the reaction [Carbon Tetrachloride results in decreased expression of USP8 mRNA] (PMID 31150632)
- the compound inhibits the reaction [Carbon Tetrachloride results in increased expression of USPL1 mRNA] (PMID 31150632)
- the compound inhibits the reaction [Carbon Tetrachloride results in decreased expression of UST4R mRNA] (PMID 31150632)
- the compound inhibits the reaction [Carbon Tetrachloride results in increased expression of UTP11 mRNA] (PMID 31150632)
- the compound inhibits the reaction [Carbon Tetrachloride results in increased expression of UTP14A mRNA] (PMID 31150632)
- the compound inhibits the reaction [Carbon Tetrachloride results in increased expression of UTP15 mRNA] (PMID 31150632)
- the compound inhibits the reaction [Carbon Tetrachloride results in increased expression of UTP18 mRNA] (PMID 31150632)
- the compound inhibits the reaction [Carbon Tetrachloride results in increased expression of UTP20 mRNA] (PMID 31150632)
- the compound inhibits the reaction [Carbon Tetrachloride results in increased expression of UTP3 mRNA] (PMID 31150632)
- the compound inhibits the reaction [Carbon Tetrachloride results in decreased expression of VAMP5 mRNA] (PMID 31150632)
- the compound inhibits the reaction [Carbon Tetrachloride results in decreased expression of VAMP8 mRNA] (PMID 31150632)
- the compound inhibits the reaction [Carbon Tetrachloride results in increased expression of VARS1 mRNA] (PMID 31150632)
- the compound inhibits the reaction [Carbon Tetrachloride results in decreased expression of VAV2 mRNA] (PMID 31150632)
- the compound inhibits the reaction [Carbon Tetrachloride results in increased expression of VEGFC mRNA] (PMID 31150632)
- the compound inhibits the reaction [Carbon Tetrachloride results in decreased expression of VEPH1 mRNA] (PMID 31150632)
- the compound inhibits the reaction [Carbon Tetrachloride results in increased expression of VHL mRNA] (PMID 31150632)
- the compound inhibits the reaction [Carbon Tetrachloride results in decreased expression of VILL mRNA] (PMID 31150632)
- the compound inhibits the reaction [Carbon Tetrachloride results in decreased expression of VKORC1 mRNA] (PMID 31150632)
- the compound inhibits the reaction [Carbon Tetrachloride results in increased expression of VLDLR mRNA] (PMID 31150632)
- the compound inhibits the reaction [Carbon Tetrachloride results in increased expression of VOM2R-PS40 mRNA] (PMID 31150632)
- the compound inhibits the reaction [Carbon Tetrachloride results in decreased expression of VPS13B mRNA] (PMID 31150632)
- the compound inhibits the reaction [Carbon Tetrachloride results in decreased expression of VPS13C mRNA] (PMID 31150632)
- the compound inhibits the reaction [Carbon Tetrachloride results in increased expression of VPS37A mRNA] (PMID 31150632)
- the compound inhibits the reaction [Carbon Tetrachloride results in decreased expression of VPS41 mRNA] (PMID 31150632)
- the compound inhibits the reaction [Carbon Tetrachloride results in decreased expression of VWA8 mRNA] (PMID 31150632)
- the compound inhibits the reaction [Carbon Tetrachloride results in decreased expression of VWCE mRNA] (PMID 31150632)
- the compound inhibits the reaction [Carbon Tetrachloride results in increased expression of WARS1 mRNA] (PMID 31150632)
- the compound inhibits the reaction [Carbon Tetrachloride results in decreased expression of WBP1L mRNA] (PMID 31150632)
- the compound inhibits the reaction [Carbon Tetrachloride results in increased expression of WDR12 mRNA] (PMID 31150632)
- the compound inhibits the reaction [Carbon Tetrachloride results in increased expression of WDR3 mRNA] (PMID 31150632)
- the compound inhibits the reaction [Carbon Tetrachloride results in increased expression of WDR43 mRNA] (PMID 31150632)
- the compound inhibits the reaction [Carbon Tetrachloride results in increased expression of WDR46 mRNA] (PMID 31150632)
- the compound inhibits the reaction [Carbon Tetrachloride results in increased expression of WDR5 mRNA] (PMID 31150632)
- the compound inhibits the reaction [Carbon Tetrachloride results in decreased expression of WDR6 mRNA] (PMID 31150632)
- the compound inhibits the reaction [Carbon Tetrachloride results in increased expression of WDR74 mRNA] (PMID 31150632)
- the compound inhibits the reaction [Carbon Tetrachloride results in increased expression of WDR75 mRNA] (PMID 31150632)
- the compound inhibits the reaction [Carbon Tetrachloride results in increased expression of WDR77 mRNA] (PMID 31150632)
- the compound inhibits the reaction [Carbon Tetrachloride results in increased expression of WDR91 mRNA] (PMID 31150632)
- the compound inhibits the reaction [Carbon Tetrachloride results in decreased expression of WDTC1 mRNA] (PMID 31150632)
- the compound inhibits the reaction [Carbon Tetrachloride results in increased expression of WIPI2 mRNA] (PMID 31150632)
- the compound inhibits the reaction [Carbon Tetrachloride results in increased expression of WNT9B mRNA] (PMID 31150632)
- the compound inhibits the reaction [Carbon Tetrachloride results in decreased expression of WWOX mRNA] (PMID 31150632)
- the compound inhibits the reaction [Carbon Tetrachloride results in decreased expression of XKR8 mRNA] (PMID 31150632)
- the compound inhibits the reaction [Carbon Tetrachloride results in decreased expression of XKR9 mRNA] (PMID 31150632)
- the compound inhibits the reaction [Carbon Tetrachloride results in decreased expression of XPA mRNA] (PMID 31150632)
- the compound inhibits the reaction [Carbon Tetrachloride results in decreased expression of XPNPEP2 mRNA] (PMID 31150632)
- the compound inhibits the reaction [Carbon Tetrachloride results in increased expression of XPOT mRNA] (PMID 31150632)
- the compound inhibits the reaction [Carbon Tetrachloride results in decreased expression of XRCC1 mRNA] (PMID 31150632)
- the compound inhibits the reaction [Carbon Tetrachloride results in decreased expression of XYLB mRNA] (PMID 31150632)
- the compound inhibits the reaction [Carbon Tetrachloride results in decreased expression of XYLT2 mRNA] (PMID 31150632)
- the compound inhibits the reaction [Carbon Tetrachloride results in increased expression of YAE1 mRNA] (PMID 31150632)
- the compound inhibits the reaction [Carbon Tetrachloride results in increased expression of YAP1 mRNA] (PMID 31150632)
- the compound inhibits the reaction [Carbon Tetrachloride results in increased expression of YARS1 mRNA] (PMID 31150632)
- the compound inhibits the reaction [Carbon Tetrachloride results in increased expression of YBX3 mRNA] (PMID 31150632)
- the compound inhibits the reaction [Carbon Tetrachloride results in increased expression of YDJC mRNA] (PMID 31150632)
- the compound inhibits the reaction [Carbon Tetrachloride results in decreased expression of YIPF1 mRNA] (PMID 31150632)
- the compound inhibits the reaction [Carbon Tetrachloride results in increased expression of YIPF5 mRNA] (PMID 31150632)
- the compound inhibits the reaction [Carbon Tetrachloride results in increased expression of YJU2B mRNA] (PMID 31150632)
- the compound inhibits the reaction [Carbon Tetrachloride results in increased expression of YOD1 mRNA] (PMID 31150632)
- the compound inhibits the reaction [Carbon Tetrachloride results in increased expression of YPEL5 mRNA] (PMID 31150632)
- the compound inhibits the reaction [Carbon Tetrachloride results in increased expression of YTHDF2 mRNA] (PMID 31150632)
- the compound inhibits the reaction [Carbon Tetrachloride results in increased expression of YWHAG mRNA] (PMID 31150632)
- the compound inhibits the reaction [Carbon Tetrachloride results in decreased expression of ZAN mRNA] (PMID 31150632)
- the compound inhibits the reaction [Carbon Tetrachloride results in decreased expression of ZAP70 mRNA] (PMID 31150632)
- the compound inhibits the reaction [Carbon Tetrachloride results in decreased expression of ZBTB12 mRNA] (PMID 31150632)
- the compound inhibits the reaction [Carbon Tetrachloride results in decreased expression of ZBTB26 mRNA] (PMID 31150632)
- the compound inhibits the reaction [Carbon Tetrachloride results in decreased expression of ZBTB38 mRNA] (PMID 31150632)
- the compound inhibits the reaction [Carbon Tetrachloride results in decreased expression of ZBTB5 mRNA] (PMID 31150632)
- the compound inhibits the reaction [Carbon Tetrachloride results in increased expression of ZBTB8A mRNA] (PMID 31150632)
- the compound inhibits the reaction [Carbon Tetrachloride results in decreased expression of ZBTB8OS mRNA] (PMID 31150632)
- the compound inhibits the reaction [Carbon Tetrachloride results in increased expression of ZC3H12A mRNA] (PMID 31150632)
- the compound inhibits the reaction [Carbon Tetrachloride results in decreased expression of ZC4H2 mRNA] (PMID 31150632)
- the compound inhibits the reaction [Carbon Tetrachloride results in decreased expression of ZCCHC24 mRNA] (PMID 31150632)
- the compound inhibits the reaction [Carbon Tetrachloride results in increased expression of ZDHHC13 mRNA] (PMID 31150632)
- the compound inhibits the reaction [Carbon Tetrachloride results in decreased expression of ZDHHC15 mRNA] (PMID 31150632)
- the compound inhibits the reaction [Carbon Tetrachloride results in decreased expression of ZDHHC4 mRNA] (PMID 31150632)
- the compound inhibits the reaction [Carbon Tetrachloride results in decreased expression of ZER1 mRNA] (PMID 31150632)
- the compound inhibits the reaction [Carbon Tetrachloride results in increased expression of ZFAND2A mRNA] (PMID 31150632)
- the compound inhibits the reaction [Carbon Tetrachloride results in decreased expression of ZFP213 mRNA] (PMID 31150632)
- the compound inhibits the reaction [Carbon Tetrachloride results in increased expression of ZFP276 mRNA] (PMID 31150632)
- the compound inhibits the reaction [Carbon Tetrachloride results in increased expression of ZFP280C mRNA] (PMID 31150632)
- the compound inhibits the reaction [Carbon Tetrachloride results in decreased expression of ZFP395 mRNA] (PMID 31150632)
- the compound inhibits the reaction [Carbon Tetrachloride results in decreased expression of ZFP467 mRNA] (PMID 31150632)
- the compound inhibits the reaction [Carbon Tetrachloride results in increased expression of ZFP507 mRNA] (PMID 31150632)
- the compound inhibits the reaction [Carbon Tetrachloride results in increased expression of ZFP57 mRNA] (PMID 31150632)
- the compound inhibits the reaction [Carbon Tetrachloride results in increased expression of ZFP639 mRNA] (PMID 31150632)
- the compound inhibits the reaction [Carbon Tetrachloride results in increased expression of ZFP64 mRNA] (PMID 31150632)
- the compound inhibits the reaction [Carbon Tetrachloride results in increased expression of ZFP655 mRNA] (PMID 31150632)
- the compound inhibits the reaction [Carbon Tetrachloride results in increased expression of ZFP668 mRNA] (PMID 31150632)
- the compound inhibits the reaction [Carbon Tetrachloride results in decreased expression of ZFP69 mRNA] (PMID 31150632)
- the compound inhibits the reaction [Carbon Tetrachloride results in increased expression of ZFP746 mRNA] (PMID 31150632)
- the compound inhibits the reaction [Carbon Tetrachloride results in decreased expression of ZFP874B mRNA] (PMID 31150632)
- the compound inhibits the reaction [Carbon Tetrachloride results in decreased expression of ZFYVE21 mRNA] (PMID 31150632)
- the compound inhibits the reaction [Carbon Tetrachloride results in decreased expression of ZHX3 mRNA] (PMID 31150632)
- the compound inhibits the reaction [Carbon Tetrachloride results in decreased expression of ZMAT1 mRNA] (PMID 31150632)
- the compound inhibits the reaction [Carbon Tetrachloride results in increased expression of ZMAT3 mRNA] (PMID 31150632)
- the compound inhibits the reaction [Carbon Tetrachloride results in decreased expression of ZMYM3 mRNA] (PMID 31150632)
- the compound inhibits the reaction [Carbon Tetrachloride results in increased expression of ZMYND19 mRNA] (PMID 31150632)
- the compound inhibits the reaction [Carbon Tetrachloride results in increased expression of ZSWIM8 mRNA] (PMID 31150632)
- the compound inhibits the reaction [Carbon Tetrachloride results in increased expression of ZW10 mRNA] (PMID 31150632)
- the compound inhibits the reaction [Carbon Tetrachloride results in increased expression of ZWINT mRNA] (PMID 31150632)

Effects on cell and tissue processes:
- the compound inhibits the reaction [Carbon Tetrachloride results in decreased glutathione biosynthetic process], in Liver (PMID 31150632)
- the compound inhibits the reaction [Carbon Tetrachloride results in decreased glutathione peroxidase activity], in Liver (PMID 31150632)
- the compound inhibits the reaction [Carbon Tetrachloride results in increased L-aspartate:2-oxoglutarate aminotransferase activity], in Serum (PMID 31150632)
- the compound inhibits the reaction [Carbon Tetrachloride results in increased leukocyte migration involved in inflammatory response], in Liver (PMID 31150632)
- the compound inhibits the reaction [Carbon Tetrachloride results in increased lipid catabolic process], in Liver (PMID 31150632)
- the compound inhibits the reaction [Carbon Tetrachloride results in increased necrotic cell death], in Hepatocytes (PMID 31150632)
- the compound inhibits the reaction [Carbon Tetrachloride results in decreased superoxide dismutase activity], in Liver (PMID 31150632)

Compound: schizandrin B (MeSH C015499)
